Pathway figure: Targeting Myeloid-Derived Suppressor Cells to Enhance the Antitumor Efficacy of Immune Checkpoint Blockade Therapy
Paper: Targeting Myeloid-Derived Suppressor Cells to Enhance the Antitumor Efficacy of Immune Checkpoint Blockade Therapy. Xueyan Li, et al. Front Immunol. 2021;12:754196. PMC8727744, F3
Possible Homo sapiens genes, matched automatically to the figure's text: ARG1, IFNG, STAT3, IDO1, IL6, CSF2, NEDD9
Possible Mus musculus genes, matched automatically to the figure's text: Ecs, Arg1, Ifng, Stat3, Ido1, Il6, Csf2, Nedd9

Caption: MDSCs promote angiogenesis and induce cancer stem cells (CSCs) in the TME. MDSCs contribute to tumor vascularization by producing high levels of matrix metalloproteinase 9 (MMP9). MDSCs directly produce angiogenic factors, including VEGF and bFGF through Stat3 activation to induce angiogenesis. MDSCs control the expression of CD31 and CD117 through the expression of the Wilms’ tumor suppressor Wt1, causing tumor vascularization. MDSCs shift the IFNγ/IL6 balance to promote neovascularization through IDO1 signaling. MDSCs-secreted S100A8 and S100A9 stimulate angiogenesis. Exosomes miR-126a released from MDSCs promote tumor angiogenesis. MDSCs differentiate into endothelial cells (ECs). MDSCs endow stem-like qualities to breast cancer cells through IL6/STAT3 and NO/Notch cross-talk signaling and to epithelial ovarian cancer (EOC) cells by the colony-stimulating factor 2 (CSF2)/p-STAT3 signaling pathway. MDSCs also trigger the expression of miRNA101 and piRNA-823 to promote the stemness of ovarian carcinoma cells and myeloma (MM) cells, respectively. MDSCs can indirectly modulate the stemness of tumor cells through the secretion of various factors such as exosomal S100A9, TGF-β1, PGE2, MMP9, and chitinase 3-like 1 (CHI3L1).
